2-Chloro-3-oxoadipate <=> Chloroacetic acid + Succinate
KEGG reaction R06855

Equation
2-Chloro-3-oxoadipate <=> Chloroacetic acid + Succinate

Compounds
* Succinate (C00042, C4H6O4)
* Chloroacetic acid (C06755, C2H3ClO2)
* 2-Chloro-3-oxoadipate (C12836, C6H7ClO5)

Substrate-product pairs
* Succinate / 2-Chloro-3-oxoadipate (RC00859)
* Chloroacetic acid / 2-Chloro-3-oxoadipate (RC01635)

Pathways
* Chlorocyclohexane and chlorobenzene degradation (map00361)
* Metabolic pathways (map01100)
* Microbial metabolism in diverse environments (map01120)

Comment
* unclear reaction
